The SIRT1–c-Myc axis in the control of stem cells
Sirtuins Affect Cancer Stem Cells via Epigenetic Regulation of Autophagy. Ferenc Sipos, et al. Biomedicines. 2024 Feb;12(2). PMC10886574, F2

The role of the SIRT1–c-Myc axis in the control of stem cells. Both SIRT1 and c-Myc have significant expression levels in several types of stem cells. SIRT1 removes acetyl groups from c-Myc, leading to enhanced stability. When c-Myc is more stable, it increases the transcription of c-Myc target genes like Usp22, Mat2a, Tert, and Smpdl3b. The upregulation of MAT2A leads to the synthesis of SAM, resulting in an elevation of H3K4me3 levels on pluripotent genes and subsequently promoting their expression. This activity is crucial for the preservation of pluripotent stem cells. C-Myc also stimulates the production of SMPDL3B to modify sphingolipids on the plasma membrane, affecting the flexibility of the membrane and the signaling pathways which are involved in the process of neuronal development. C-Myc stimulates the process of transcribing Tert, which, in turn, enhances the elongation of telomeres. C-Myc enhances the excessive production of USP22, an enzyme which removes ubiquitin from proteins, leading to the stabilization of SIRT1. This modulation augments the suppression of p53 by SIRT1 while simultaneously increasing mitochondrial biogenesis through PGC-1α, which, in turn, promotes the survival and proliferation of stem cells. This figure was partly created with BioRender.com

Text mining of the figure suggests these Homo sapiens genes: SIRT1, USP22, MAX, TERT, SMPDL3B, MAT2A
